HIF-1A Is a Rational Target for Future Ovarian Cancer Therapies
HIF-1α Is a Rational Target for Future Ovarian Cancer Therapies. Xin Wang, et al. Front Oncol. 2021;11:785111. PMC8739787, F2

HIF-1α promotes ovarian cancer progression not only through several classical pathway but also through the function of p53 and changes in metabolism.

Possible Homo sapiens genes, matched automatically to the figure's text: GHET1, STAT3, DSCR8, SIK2, NPTX2, VHL, MTOR, BAX, PFKL, MMP2, MMP9
